Pathway figure: Adrenergic receptor signaling and cross-talk with the renin-angiotensin aldosterone system
Paper: Emerging Concepts in the Molecular Basis of Pulmonary Arterial Hypertension (PAH): Part II: Neurohormonal Signaling Contributes to the Pulmonary Vascular and Right Ventricular Pathophenotype of PAH. Bradley A. Maron, et al. Circulation. ;131(23):2079-2091. PMC4465126, F2

Caption: Adrenergic receptor signaling and cross-talk with the renin-angiotensin aldosterone system. Activation of β-adrenergic receptor signaling increases cAMP levels and activates protein kinase A (PKA) to promote vasodilation and an increase in cardiac contractility. These effects are opposed by α2-AR signaling. PKA also activates the MAP kinase signaling pathway, which is downstream from the angiotensin type 1 receptor (AT1R). AT1R also activates protein tyrosine kinases (PTK), which have been implicated in pulmonary hypertension, and similar to α1-AR, activates phospholipase C (PLC). Both AT1R and mineralocorticoid receptor (MR) activate NADPH oxidase to increase reactive oxygen species formation (ROS), which decrease bioavailable nitric oxide (NO•).
